Organism: Homo sapiens
Source: CORUM
Cell line: PAE cells
Purification: coimmunoprecipitation
Reference: PMID 18559514

Subunits (2):
- NRP1 (neuropilin 1): Neuropilin-1
- VEGFA (vascular endothelial growth factor A): Vascular endothelial growth factor A, long form

Complex: NRP1-VEGF-A145 complex
VEGF-A145 showed competition for binding to NRP1. (PMID:18559514).VEGF-A145 lacks the NRP1-binding exon 7, but exon 8 in the vegf-a gene has also been implicated in binding to NRP1 (PMID:16513643) VEGF-A145 is a splice variant of VEGFA.
